# MC4R (melanocortin 4 receptor)

Organism: Homo sapiens
Source: PhosphoSitePlus regulatory sites

Modified sites with a known effect (3):
- T312 phosphorylation: RSQELRKtFKEIICC | function: receptor recycling, inhibited; intracellular localization; receptor internalization, altered; activity, inhibited | note: retains MC4R in the endosomal compartment | PMID 12639913; 22544740
- S329 phosphorylation: LGGLCDLsSRY____ | function: receptor recycling, inhibited; intracellular localization; receptor internalization, altered; activity, inhibited | note: retains MC4R in the endosomal compartment | PMID 12639913; 22544740
- S330 phosphorylation: GGLCDLSsRY_____ | function: receptor internalization, altered | PMID 12639913

Protein type: GPCR, family 1; Membrane protein, integral; Membrane protein, multi-pass; Receptor, GPCR
UniProt: P32245
